Ortholog: splicing factor YJU2
KEGG ortholog K28527
Symbol: YJU2

Pathways:
- Spliceosome (map03040)

Functional classification:
- KEGG Orthology (KO) > Brite Hierarchies > Protein families: genetic information processing > Spliceosome
- Spliceosome > Other splicing related proteins > Spliceosome associated proteins (SAPs) > Other SAPs

Genes in model organisms:
- Homo sapiens (human): YJU2
- Mus musculus (house mouse): Yju2
- Drosophila melanogaster (fruit fly): CG8435
- Caenorhabditis elegans (nematode): yju-2
- Saccharomyces cerevisiae (budding yeast): YJU2
- Arabidopsis thaliana (thale cress): AT1G17130
- Rattus norvegicus (rat): 134479427, 134482366, Yju2l1, Yju2
- Danio rerio (zebrafish): yju2
- Schizosaccharomyces pombe (fission yeast): cwf16
- Oryza sativa japonica (Japanese rice): 4324443

Cross-references:
- COG: COG5134
- GO: 0030620

References:
- Chiang TW and Cheng SC. A weak spliceosome-binding domain of Yju2 functions in the first step and bypasses Prp16 in the second step of splicing. Mol Cell Biol 33:1746-55 (2013) PMID:23438600
- Sorrells S et al. Ccdc94 protects cells from ionizing radiation by inhibiting the expression of p53. PLoS Genet 8:e1002922 (2012) PMID:22952453
